Kidney toxicity induced by activation of 5HT2C
Organism: Homo sapiens. WikiPathways WP5653.
Classified as: kidney failure pathway; kidney failure; neuron

Molecular Adverse Outcome Pathway for AOP 33, "Kidney toxicity induced by activation of 5HT2C". Key Event nodes and the relationships between them are from AOP-Wiki RDF 97191db (2026-08-01); the green pathway nodes are the molecular pathways mapped to each Key Event and approved in the molAOP Builder (snapshot 2026-08-13).

How the pathway is wired (the order is not curated; it follows the arrows of the diagram):
1. KE9: Activation, 5HT2c is linked to [Serotonin receptor 2 and ELK-SRF/GATA4 signaling]
2. KE9: Activation, 5HT2c -> KE294: N/A, Unknown
3. KE294: N/A, Unknown -> KE759: Increased, Kidney Failure

Linked pathways: Serotonin receptor 2 and ELK-SRF/GATA4 signaling
Notes on components:
- [Serotonin receptor 2 and ELK-SRF/GATA4 signaling]: molAOP Builder mapping: high confidence, causative connection; assessment relationship=causative, basis=known, specificity=includes, coverage=keysteps; approved 2026-07-29T17:32:16.121667
References:
- Martens M et al. (2022) Providing Adverse Outcome Pathways from the AOP-Wiki in a Semantic Web Format to Increase Usability and Accessibility of the Content Appl In Vitro Toxicol. PMID 35388368
- Martens M et al. (2018) Introducing WikiPathways as a Data-Source to Support Adverse Outcome Pathways for Regulatory Risk Assessment of Chemicals and Nanomaterials Front Genet. PMID 30622555